Automatic matches of the figure's words to Homo sapiens gene names (unchecked): CD33, LPL, CST7, AXL, CD9, CSF1, SPP1, ITGAX, APOE, SMAD3, SALL1, MEF2A, MAFB, TREM2, CLEC7A, GPNMB, FABP5, LGALS3, CD68, BAX

Caption: Signal pathway involved in TREM2 and ApoE in microglia. (1) After apoptotic neurons or inflammatory substances, such as LPS, stimulate TREM2, the intracellular ApoE expression is up-regulated, causing microglia to transform into a disease-related phenotype. At the same time, it promotes intracellular lipid metabolism. (2) After being secreted by astrocytes, ApoE binds to cellular wastes, such as Aβ or apoptotic neurons in CNS, and then activates TREM2. On one hand, it causes the enhancement of microglia phagocytosis. In addition, it inhibits the inflammation of microglia through the PI3K/Akt pathway. (3) CD33 and CD68 play a regulatory role in this pathway. ApoE: Apolipoprotein E; Aβ: β-amyloid; Bax: Bcl-2 associated X protein; Bcl-2: B cell lymphoma 2; Ccl6: Chemokine ligand;CEs: Cholesterolis; Ch25 h: Cholesterol-25-hydroxylase; Clec7a: C-type lectin domain family 7 member A; CNS: Central nervous system; Csf1: Colony stimulating factor 1; Cst7: Cystatin F; Fabp5: Fatty acid-binding proteins; Gpnmb: Glycoprotein nonmetastatic melanoma protein B; IL-1β: Interleukin-1β; Lgals3: Lectin galactoside-binding soluble 3; Itgax: Integrin, alpha X; Lpl: Lipoprteinlipase; LPS: Lipopolysaccharide; mafb: MAF bZIP transcription factor B; Mef2a: Myocyte specific enhancer factor 2A; PI3K: Phosphatidylinositol 3-kinase; Sall1: Sal-like 1; Spp1: Secreted phosphoprotein 1; TNF-α: Tumor necrosis Factor alpha; TREM2: Triggering receptor expressed on myeloid cells 2.
Paper: The triggering receptor expressed on myeloid cells 2–apolipoprotein E signaling pathway in diseases. Shukai Lyu, et al. Chin Med J (Engl). 2023 Jun 5;136(11):1291-1299. PMC10309513, F2
Pathway figure: Triggering receptor expressed on myeloid cells 2–apolipoprotein E signaling pathway in diseases
